A KEGG ortholog group

[Pathways]
  Bacterial secretion system (map03070)

[Functional classification]
  KEGG Orthology (KO) > Brite Hierarchies > Protein families: signaling and cellular processes > Secretion system
  Secretion system > Type IV secretion system > Conjugal DNA-protein transfer (VirB/D) protein

The ortholog described above: type IV secretion system protein VirB8
KEGG ortholog K03203
Symbol: virB8, lvhB8

[Cross-references]
  COG: COG3736
  TC: 3.A.7

[References]
  Shirasu K et al. Characterization of the virB operon of an Agrobacterium tumefaciens Ti plasmid: nucleotide sequence and protein analysis. Mol Microbiol 4:1153-63 (1990) PMID:2233252
